Pathway: protoheme biosynthesis
Organism: Thioalkalivibrio sulfidiphilus (strain HL-EbGR7)

Class: Porphyrin-containing compound metabolism

Sub-pathway: protoheme from protoporphyrin-IX
Step 1 of 1: Ferrochelatase, gene hemH (Tgr7_0266), UniProt B8GU82, EC 4.98.1.1
  heme b + 2 H(+) = protoporphyrin IX + Fe(2+) [RHEA:22584]
  Location: Cytoplasm
  Function: Catalyzes the ferrous insertion into protoporphyrin IX.
  Evidence for the pathway: by sequence model
